# 2.1.1.- Methyltransferases
Organism: Homo sapiens
Source: scConnect, family

Members (3):
- DNMT1, DNMT3A, TYMS